Regulon: cg0993 regulon
Species: Corynebacterium glutamicum ATCC 13032
Database: CoryneRegNet 7

Repressed targets (2):
Operon starting at cg0993
  - cg0992: predicted
  - cg0993: site atgatggatccgtcat, predicted
